Schematic representation of the ergosterol biosynthetic pathway in C
Candida albicans Mutations in the Ergosterol Biosynthetic Pathway and Resistance to Several Antifungal Agents. Dominique Sanglard, et al. Antimicrob Agents Chemother. 2003 Aug;47(8):2404-2412. PMC166068, F1

Schematic representation of the ergosterol biosynthetic pathway in C. albicans. Blocking of the functions of ERG11 and ERG3 results in the accumulation of the boxed metabolites. A detailed description of this pathway is also given by Parks et al. ().

Automatic matches of the figure's words to Homo sapiens gene names (unchecked): MSMO1, ERG, SC5D, KCNH7, KCNH6
